Category: Semilobar Holoprosencephaly
Organism: Homo sapiens
Source: DisGeNet, disease

Members (16):
1. CDON, CRIPTO, DISP1, DLL1, FGF8, FGFR1, FOXH1, GAS1, GLI2, NODAL, PTCH1, SHH, SIX3, TGIF1, TWSG1, ZIC2